# Cyclophosphamide Metabolism Pathway (SMP0000604, PW000580)

Organism: Homo sapiens
Category: Metabolite Pathway / Drug Metabolism

## Description
Cyclophosphamide is an alkylating agent used in the treatment of certain cancers. Following absorption, cyclophosphamide is converted into 4-hydroxyphosphamide by a variety of cytochrome P450 isozymes in the liver. 4-Hydroxyphosphamide is more soluble than cyclophosphamide and is the primary form of the drug that is transported in blood. 4-Hydroxyphosphamide crosses the plasma membrane of the cancer cell and spontaneuosly forms aldophosphamide. This is a reversible reaction. Aldophosphamide can decompose into acrolein and phosphoramide mustard. Phosphoramide mustard is the active alkylating agent and forms alkyl adducts with DNA through a phosphoramide aziridinium intermediate. Alkylation of DNA causes DNA damage and eventually cell death.

## Proteins
Cytochrome P450 3A4 (CYP3A4, P08684); Cytochrome P450 2B6 (CYP2B6, P20813); Cytochrome P450 2A6 (CYP2A6, P11509); Cytochrome P450 2C8 (CYP2C8, P10632); Aldehyde dehydrogenase, dimeric NADP-preferring (ALDH3A1, P30838); Cytochrome P450 2C9 (CYP2C9, P11712); Cytochrome P450 2C19 (CYP2C19, P33261); Glutathione S-transferase Mu 1 (GSTM1, P09488); Retinal dehydrogenase 1 (ALDH1A1, P00352)

## Metabolites
3-Dechloroethylifosfamide; 4-Glutathionyl cyclophosphamide; 4-Hydroxycyclophosphamide; 4-Ketocyclophosphamide; Acrolein; Acrylic acid; Aldophosphamide; Carboxyphosphamide; Chloride ion; Chloroacetaldehyde; Cyclophosphamide; Glutathione; Hydrogen Ion; Hydrogen peroxide; NAD; NADH; NADP; NADPH; Nornitrogen mustard; Oxygen; Phosphoramide Aziridinium; Phosphoramide mustard; Water

## Reactions
1. Water + Oxygen + Cyclophosphamide => Hydrogen peroxide + Chloroacetaldehyde + 3-Dechloroethylifosfamide; catalysed by Cytochrome P450 3A4 (CYP3A4); in Endoplasmic Reticulum Membrane
2. Oxygen + NADPH + Cyclophosphamide + Hydrogen Ion => Water + 4-Hydroxycyclophosphamide + NADP; catalysed by Cytochrome P450 2C9 (CYP2C9), Cytochrome P450 2C19 (CYP2C19), Cytochrome P450 2B6 (CYP2B6), Cytochrome P450 2C8 (CYP2C8), Cytochrome P450 3A4 (CYP3A4), Cytochrome P450 2A6 (CYP2A6); in Endoplasmic Reticulum Membrane
3. NAD + 4-Hydroxycyclophosphamide => NADH + 4-Ketocyclophosphamide; catalysed by Cytochrome P450 3A4 (CYP3A4); in Endoplasmic Reticulum Membrane
4. 4-Hydroxycyclophosphamide <=> Aldophosphamide; in Cytoplasm
5. Transport: Aldophosphamide => Aldophosphamide; in Cytoplasm
6. Aldophosphamide + Glutathione => Water + 4-Glutathionyl cyclophosphamide; catalysed by Glutathione S-transferase Mu 1 (GSTM1); EC 2.5.1.18; in Cytoplasm
7. Aldophosphamide + Water + NAD => Hydrogen Ion + NADH + Carboxyphosphamide; catalysed by Retinal dehydrogenase 1 (ALDH1A1), Aldehyde dehydrogenase, dimeric NADP-preferring (ALDH3A1); EC 1.2.1.36; in Cytoplasm
8. Carboxyphosphamide => Nornitrogen mustard
9. Aldophosphamide => Phosphoramide mustard; in Cytoplasm
10. Phosphoramide mustard => Phosphoramide Aziridinium + Chloride ion; in Cytoplasm
11. Aldophosphamide => Acrolein; in Cytoplasm
12. Acrolein + Water + NAD => Hydrogen Ion + Acrylic acid + NADH; catalysed by Retinal dehydrogenase 1 (ALDH1A1), Aldehyde dehydrogenase, dimeric NADP-preferring (ALDH3A1); EC 1.2.1.5; in Cytoplasm

## References
PMID 9322882, PMID 18690502, PMID 2827463, PMID 3697070, PMID 14702039, PMID 11470993, PMID 15190123, PMID 2573390, PMID 11950794, PMID 9732415, PMID 10022751, PMID 11181494, PMID 3460094, PMID 3267210, PMID 11668219, PMID 3500169